Upregulation of KLK8 Predicts Poor Prognosis in Pancreatic Cancer
Upregulation of KLK8 Predicts Poor Prognosis in Pancreatic Cancer. Qing Hua, et al. Front Oncol. 2021;11:624837. PMC8362328, F10

Molecular mechanisms of KLK8-induced pro-proliferation and anti-apoptotic effects in pancreatic cancer cells. KLK8-mediated release of mature EGF contributes to the activation of PI3K-Akt-mTOR signaling pathway, thereby promoting the proliferation and inhibiting the apoptosis of pancreatic cancer cells.

Text mining of the figure suggests these Homo sapiens genes: KLK8, EGF, EGFR, MTOR
